Text mining of the figure suggests these Homo sapiens genes: FGF19, MTOR, TFEB, ATG5, LIPA

Caption: Bile acid regulation of the autophagy-lysosome axis. Autophagy is a lysosome-dependent cellular degradation pathway that plays a key role in cellular nutrient homeostasis, organelle homeostasis and lipid homeostasis. Transcription factor EB (TFEB) is a nutrient and stress-sensing transcriptional factor that is activated in response to nutrient starvation and lysosome stress. In turn, TFEB induced genes that promote autophagy and lysosome biogenesis. Postprandial circulating bile acids and fibroblast growth factor 15 or 19 (FGF15/19) increase in response to food intake. Bile acids activated hepatic farnesoid X receptor (FXR) represses autophagy genes. In addition, FGF15/19 signalling inhibits TFEB nuclear translocation via activating intracellular mechanistic target of rapamycin (mTOR) and extracellular signal-regulated kinase (ERK) signalling. As a result, bile acids contribute to the postprandial repression of the hepatic autophagy-lysosome axis. In cholestasis, bile acid accumulation may contribute to impaired hepatic autophagy-lysosome axis, which in turn exacerbates cellular dysfunction and injury in hepatocytes
Paper: Bile acids regulation of cellular stress responses in liver physiology and diseases. Tiangang Li, et al. eGastroenterology. 2024 Jun 7;2(2). PMC11257078, F3
Pathway figure: Bile acid regulation of the autophagy-lysosome axis
